Enzyme: 2-methylcitrate dehydratase
EC 4.2.1.79
Class: Lyases > Carbon-oxygen lyases > Hydro-lyases
Systematic name: (2S,3S)-2-hydroxybutane-1,2,3-tricarboxylate hydro-lyase [(Z)-but-2-ene-1,2,3-tricarboxylate-forming]
Also called: 2-methylcitrate hydro-lyase; PrpD; 2-hydroxybutane-1,2,3-tricarboxylate hydro-lyase

Reaction
* (2S,3S)-2-hydroxybutane-1,2,3-tricarboxylate = (Z)-but-2-ene-1,2,3-tricarboxylate + H2O

Reactions in KEGG
* 2-Methylcitrate <=> (Z)-But-2-ene-1,2,3-tricarboxylate + H2O (R04424)

Substrates
* (2S,3S)-2-hydroxybutane-1,2,3-tricarboxylate

Products
* (Z)-but-2-ene-1,2,3-tricarboxylate; H2O

Pathways
* Propanoate metabolism (map00640)
* Metabolic pathways (map01100)
* Microbial metabolism in diverse environments (map01120)

Comment
* The enzyme is specific for (2S,3S)-methylcitrate, showing no activity with (2R,3S)-methylcitrate [2]. The enzyme can also use cis-aconitate as a substrate but more slowly [2]. Both this enzyme and EC 4.2.1.3, aconitate hydratase, are required to complete the isomerization of (2S,3S)-methylcitrate to (2R,3S)-2-methylisocitrate [2].

Orthologs
* 2-methylcitrate dehydratase (prpD, K01720): budding yeast PDH1; E. coli prpD

History
* EC 4.2.1.79 created 1984

References
* Aoki H and Tabuchi T. Purification and properties of 2-methylcitrate dehydratase from Yarrowia lipolytica. Agric Biol Chem 45:2831-2837 (1981)
* Brock M et al. Oxidation of propionate to pyruvate in Escherichia coli. Involvement of methylcitrate dehydratase and aconitase. Eur J Biochem 269:6184-94 (2002) PMID:12473114
